# References for The Rigid-Axle-based Molecular Rotaxane Channel (RA-RC) Family (TC 2.B.77)

Pang, S., X. Sun, Z. Yan, C. Wang, K. Ye, S. Ma, L. Zhu, and C. Bao. (2023). A rigid-axle-based molecular rotaxane channel facilitates K/Cl co-transport across a lipid membrane. Chem Commun (Camb). [Epub: Ahead of Print]